Equation: oxalate + succinyl-CoA = oxalyl-CoA + succinate
Left side:
- oxalate [oxalate(2−)]: CHEBI:30623; formula C2O4, charge -2; SMILES O=C([O-])C(=O)[O-]
- succinyl-CoA [succinyl-CoA(5−)]: CHEBI:57292; formula C25H35N7O19P3S, charge -5; SMILES CC(C)(COP(=O)([O-])OP(=O)([O-])OC[C@H]1O[C@@H](n2cnc3c(N)ncnc32)[C@H](O)[C@@H]1OP(=O)([O-])[O-])[C@@H](O)C(=O)NCCC(=O)NCCSC(=O)CCC(=O)[O-]
Right side:
- oxalyl-CoA [oxalyl-CoA(5−)]: CHEBI:57388; formula C23H31N7O19P3S, charge -5; SMILES CC(C)(COP(=O)([O-])OP(=O)([O-])OC[C@H]1O[C@@H](n2cnc3c(N)ncnc32)[C@H](O)[C@@H]1OP(=O)([O-])[O-])[C@@H](O)C(=O)NCCC(=O)NCCSC(=O)C(=O)[O-]
- succinate [succinate(2−)]: CHEBI:30031; formula C4H4O4, charge -2; SMILES O=C([O-])CCC(=O)[O-]
Reaction SMILES (left to right): O=C([O-])C(=O)[O-].CC(C)(COP(=O)([O-])OP(=O)([O-])OC[C@H]1O[C@@H](N2C=NC3=C2N=CN=C3N)[C@H](O)[C@@H]1OP(=O)([O-])[O-])[C@@H](O)C(=O)NCCC(=O)NCCSC(=O)CCC(=O)[O-]>>CC(C)(COP(=O)([O-])OP(=O)([O-])OC[C@H]1O[C@@H](N2C=NC3=C2N=CN=C3N)[C@H](O)[C@@H]1OP(=O)([O-])[O-])[C@@H](O)C(=O)NCCC(=O)NCCSC(=O)C(=O)[O-].O=C([O-])CCC(=O)[O-]
Status: approved, chemically balanced.

Literature: PMID:16748872

Enzyme classification: EC 2.8.3.2, oxalate CoA-transferase
Gene Ontology function: GO:0050161 succinyl-CoA:oxalate CoA-transferase activity
Cross-references: MetaCyc OXALATE-COA-TRANSFERASE-RXN; KEGG R01559
Rhea entry RHEA:23588.
